Vasopressin-regulated water reabsorption
KEGG reference pathway map04962
Class: Organismal Systems > Excretory system

In the kidney, the antidiuretic hormone vasopressin (AVP) is a critical regulator of water homeostasis by controlling the water movement from lumen to the interstitium for water reabsorption and adjusting the urinary water excretion. In normal physiology, AVP is secreted into the circulation by the posterior pituitary gland, in response to an increase in serum osmolality or a decrease in effective circulating volume. When reaching the kidney, AVP binds to V2 receptors on the basolateral surface of the collecting duct epithelium, triggering a G-protein-linked signaling cascade, which leads to water channel aquaporin-2 (AQP2) vesicle insertion into the apical plasma membrane. This results in higher water permeability in the collecting duct and, driven by an osmotic gradient, pro-urinary water then passes the membrane through AQP2 and leaves the cell on the basolateral side via AQP3 and AQP4 water channels, which are constitutively expressed on the basolateral side of these cells. When isotonicity is restored, reduced blood AVP levels results in AQP2 internalization, leaving the apical membrane watertight again.

## Interactions and regulation
* Key: -> activation, -| inhibition, => induced expression, =| repressed expression, --- binding, -+- dissociation, ..> indirect effect, -/- lost interaction, ... state change.
* VAMP2 --- STX4
* AVP -> AVPR2
* AVPR2 -> GNAS
* GNAS -> ADCY6/ADCY3/ADCY9
* ADCY6/ADCY3/ADCY9 -> 3',5'-Cyclic AMP
* 3',5'-Cyclic AMP -> PKA
* PKA -> ARHGDI; CREB1/CREB3/CREB5
* PKA -> AQP2 (phosphorylation)
* CREB1/CREB3/CREB5 => AQP2

## Orthologs on the map
* arginine vasopressin receptor 2 (AVPR2, K04228): human AVPR2
* protein kinase A (PKA, K04345) [EC 2.7.11.11]: human PRKACA, PRKACB, PRKACG, PRKX; budding yeast TPK1, TPK3, TPK2
* guanine nucleotide-binding protein G(s) subunit alpha (GNAS, K04632): human GNAS
* dynactin 1 (DCTN1, K04648): human DCTN1; budding yeast NIP100
* arginine vasopressin (AVP, K05242): human AVP
* cyclic AMP-responsive element-binding protein 1 (CREB1, K05870): human CREB1
* vesicle-fusing ATPase (NSF, SEC18, K06027) [EC 3.6.4.6]: human NSF; budding yeast SEC18
* Ras-related protein Rab-5A (RAB5A, K07887): human RAB5A
* Ras-related protein Rab-5B (RAB5B, K07888): human RAB5B; budding yeast YPT52
* Ras-related protein Rab-5C (RAB5C, K07889): human RAB5C
* Ras-related protein Rab-11A (RAB11A, K07904): human RAB11A
* Ras-related protein Rab-11B (RAB11B, K07905): human RAB11B; budding yeast YPT31, YPT32
* adenylate cyclase 3 (ADCY3, K08043) [EC 4.6.1.1]: human ADCY3
* adenylate cyclase 6 (ADCY6, K08046) [EC 4.6.1.1]: human ADCY6
* adenylate cyclase 9 (ADCY9, K08049) [EC 4.6.1.1]: human ADCY9
* cyclic AMP-responsive element-binding protein 5 (CREB5, CREBPA, K09047): human CREB5
* cyclic AMP-responsive element-binding protein 3 (CREB3, K09048): human CREB3, CREB3L4, CREB3L2, CREB3L3, CREB3L1
* aquaporin-2 (AQP2, K09865): human AQP2
* aquaporin-4 (AQP4, K09866): human AQP4
* aquaporin-3 (AQP3, K09876): human AQP3
* dynein cytoplasmic 1 heavy chain (DYNC1H, K10413): human DYNC1H1; budding yeast DYN1
* dynein cytoplasmic 2 heavy chain (DYNC2H, DNCH2, K10414): human DYNC2H1
* dynein cytoplasmic 1 intermediate chain (DYNC1I, DNCI, K10415): human DYNC1I1, DYNC1I2; budding yeast PAC11
* dynein cytoplasmic 1 light intermediate chain (DYNC1LI, DNCLI, K10416): human DYNC1LI2, DYNC1LI1
* dynein cytoplasmic 2 light intermediate chain (DYNC2LI, K10417): human DYNC2LI1
* dynein light chain LC8-type (DYNLL, K10418): human DYNLL2, DYNLL1; budding yeast DYN2
* dynactin 2 (DCTN2, K10424): human DCTN2
* dynactin 4 (DCTN4, K10426): human DCTN4
* dynactin 5 (DCTN5, K10427): human DCTN5
* dynactin 6 (DCTN6, K10428): human DCTN6
* Rho GDP-dissociation inhibitor (ARHGDI, RHOGDI, K12462): human ARHGDIA, ARHGDIB, ARHGDIG; budding yeast RDI1
* syntaxin 4 (STX4, K13502): human STX4
* vesicle-associated membrane protein 2 (VAMP2, K13504): human VAMP2

## Compounds
* H2O (C00001)
* 3',5'-Cyclic AMP (C00575)

## Network elements (human)
* AVP-V2R-PKA signaling pathway (N00915)

## Related pathways
* Endocytosis (map04144)
* Tight junction (map04530)

## References
* Boone M and Deen PM. Physiology and pathophysiology of the vasopressin-regulated renal water reabsorption. Pflugers Arch 456:1005-24 (2008) doi:10.1007/s00424-008-0498-1
* Takata K et al. Localization and trafficking of aquaporin 2 in the kidney. Histochem Cell Biol 130:197-209 (2008) doi:10.1007/s00418-008-0457-0
* Nielsen S et al. Physiology and pathophysiology of renal aquaporins. J Am Soc Nephrol 10:647-63 (1999)
* Marples D et al. Long-term regulation of aquaporins in the kidney. Am J Physiol 276:F331-9 (1999) doi:10.1152/ajprenal.1999.276.3.F331
* Ward DT et al. Modulation of vasopressin-elicited water transport by trafficking of aquaporin2-containing vesicles. Annu Rev Physiol 61:683-97 (1999) doi:10.1146/annurev.physiol.61.1.683
* Fenton RA and Moeller HB. Recent discoveries in vasopressin-regulated aquaporin-2 trafficking. Prog Brain Res 170:571-9 (2008) doi:10.1016/S0079-6123(08)00444-5
* Nielsen S et al. Aquaporins in the kidney: from molecules to medicine. Physiol Rev 82:205-44 (2002) doi:10.1152/physrev.00024.2001
* Deen PM et al. Routing of the aquaporin-2 water channel in health and disease. Eur J Cell Biol 79:523-30 (2000) doi:10.1078/0171-9335-00075
* Bonilla-Felix M. Development of water transport in the collecting duct. Am J Physiol Renal Physiol 287:F1093-101 (2004) doi:10.1152/ajprenal.00119.2004
* Uawithya P et al. Transcriptional profiling of native inner medullary collecting duct cells from rat kidney. Physiol Genomics 32:229-53 (2008) doi:10.1152/physiolgenomics.00201.2007
* Nguyen MK et al. Molecular pathogenesis of nephrogenic diabetes insipidus. Clin Exp Nephrol 7:9-17 (2003) doi:10.1007/s101570300001
* PubMed ids linked to this entry: 10070156, 10073616, 10099706, 11001488, 11773613, 14586738, 15522987, 17956998, 18431594, 18566824, 18655910
